Relations of Homo sapiens SLC25A1P1 in Comparative Toxicogenomics Database, through Pathway Commons

SLC25A1P1 is affected by aristolochic acid A [PMID 33212167].